Pathway: gluconeogenesis
Organism: Xanthomonas oryzae pv. oryzae (strain MAFF 311018)

Class: Carbohydrate biosynthesis

Member: Fructose-1,6-bisphosphatase class 1, gene fbp (XOO0016), UniProt Q2P9K6, EC 3.1.3.11
  beta-D-fructose 1,6-bisphosphate + H2O = beta-D-fructose 6-phosphate + phosphate [RHEA:11064]
  Cofactors: Mg(2+)
  Location: Cytoplasm
  Evidence for the pathway: by sequence model
Member: Glucose-6-phosphate isomerase, gene pgi (XOO2242), UniProt Q2P380, EC 5.3.1.9
  alpha-D-glucose 6-phosphate = beta-D-fructose 6-phosphate [RHEA:11816]
  Location: Cytoplasm
  Function: Catalyzes the reversible isomerization of glucose-6-phosphate to fructose-6-phosphate.
  Evidence for the pathway: by sequence model
Member: Triosephosphate isomerase, gene tpiA (XOO3069), UniProt Q2P0V3, EC 5.3.1.1
  D-glyceraldehyde 3-phosphate = dihydroxyacetone phosphate [RHEA:18585]
  Location: Cytoplasm
  Function: Involved in the gluconeogenesis. Catalyzes stereospecifically the conversion of dihydroxyacetone phosphate (DHAP) to D-glyceraldehyde-3-phosphate (G3P).
  Evidence for the pathway: by sequence model
